# MLL2 complex
Type: complex
Organism: Homo sapiens
Identifier: SIGNOR-C88
Members: KMT2D, MLL/SET subcomplex

Curated causal relations that act on it:
1. PAX7 (Paired box protein Pax-7) up-regulates MLL2 complex (complex) by binding.
  Evidence (PMID 22863532; Homo sapiens, satellite cell, muscle, skeletal muscle): Carm1 specifically methylates multiple arginines in the n-terminus of pax7. Methylated pax7 directly binds the c-terminal cleavage forms of the trithorax proteins mll1/2 resulting in the recruitment of the ash2l:mll1/2:wdr5:rbbp5 histone h3k4 methyltransferase complex to regulatory enhancers and the proximal promoter of myf5.
2. KMT2D (Histone-lysine N-methyltransferase 2D) is a component of MLL2 complex (complex).
  Evidence (PMID 24680668; Homo sapiens): The mixed lineage leukemia-1 (mll1) enzyme is a histone h3 lysine 4 (h3k4) monomethyltransferase and has served as a paradigm for understanding the mechanism of action of the human set1 family of enzymes that include mll1_Mll4 and setd1a,b. Dimethylation of h3k4 requires a sub-complex including wrad (wdr5, rbbp5, ash2l, and dpy-30), which binds to each set1 family member forming a minimal core complex that is required for multiple lysine methylation.
3. MLL/SET subcomplex (complex: RBBP5, DPY30, SETD1B, Set1-Ash2 HMT complex) is a component of MLL2 complex (complex).
  Evidence (PMID 24680668; Homo sapiens): The mixed lineage leukemia-1 (mll1) enzyme is a histone h3 lysine 4 (h3k4) monomethyltransferase and has served as a paradigm for understanding the mechanism of action of the human set1 family of enzymes that include mll1_Mll4 and setd1a,b. Dimethylation of h3k4 requires a sub-complex including wrad (wdr5, rbbp5, ash2l, and dpy-30), which binds to each set1 family member forming a minimal core complex that is required for multiple lysine methylation.